Organism: Cricetulus griseus
Source: CORUM 5.0

Subunits:
1. Itga4
2. Pxn
3. Ywhaz

Complex: Itga4-Pxn-Ywhaz complex